dimorphecolate biosynthesis

Source: MetaCyc pathway diagram

Identifier: PWY-5368

Processes:
1. a glycerolipid + oleoyl-CoA <=> a [glycerolipid]-oleate + coenzyme A
   catalysed by: At1g12640
2. 2 H+ + a [glycerolipid]-oleate + 2 a ferrocytochrome b5 + O2 => 2 H2O + a [glycerolipid]-(9Z,12E)-octadecadienoate + 2 a ferricytochrome b5
   catalysed by: oleoyl-lipid 12-(E) desaturase; acyl-lipid Δ12-conjugase [endoplasmic reticulum]
3. O2 + a [glycerolipid]-(9Z,12E)-octadecadienoate + A(H2) => H2O + A + a [glycerolipid]-dimorphecolate
   catalysed by: (9Z,12E)-octadecadienoyl-lipid 9-hydroxylase
